# precorrin-3 methylase (cobM, PA2948); also called cbiF

Organism: Pseudomonas aeruginosa PAO1
Location: Cytoplasmic
General function: cofactor biosynthetic process, oxidation-reduction process, metabolic process, cobalamin biosynthetic process, porphyrin-containing compound biosynthetic process
Specific function: precorrin-2 dehydrogenase activity, methyltransferase activity, precorrin-4 C11-methyltransferase activity

## Gene Ontology
Function: precorrin-2 dehydrogenase activity; methyltransferase activity; precorrin-4 C11-methyltransferase activity
Process: cofactor biosynthetic process; oxidation-reduction process; metabolic process; cobalamin biosynthetic process; porphyrin-containing compound biosynthetic process